2-Naphthylamine
organism not stated, Comparative Toxicogenomics Database, MeSH D015081

Interactions in context:
- CYP4B1 protein results in increased metabolism of 2-Naphthylamine (PMID 18713828)
